Organism: Mus musculus

Ligands in cell-cell communication lists:
Amh (Anti-Muellerian hormone): listed by LIANA mouse consensus
Bmp4 (Bone morphogenetic protein 4): listed by LIANA mouse consensus

Receptor: Grem2
Protein name: Gremlin-2